tanshinone II A sodium sulfonate
Homo sapiens, Comparative Toxicogenomics Database, MeSH C024894

Tanshinone II A sodium sulfonate results in decreased phosphorylation of protein:
- MAPK1, MAPK3 (PMID 35844142)

Tanshinone II A sodium sulfonate results in decreased expression of mRNA:
- SLC7A11 (PMID 37987512)
- TGM2 (PMID 35844142)

Tanshinone II A sodium sulfonate results in decreased expression of protein:
- SLC7A11 (PMID 37987512)
- TGM2 (PMID 35844142)

Tanshinone II A sodium sulfonate affects the expression of mRNA:
- SLC7A11 (PMID 37987512)

Tanshinone II A sodium sulfonate results in increased expression of protein:
- SLC7A11 (PMID 37987512)

Interactions in context:
- MIR375 inhibits the reaction [tanshinone II A sodium sulfonate inhibits the reaction [Cisplatin results in increased activity of CASP3 protein]] (PMID 37987512)
- tanshinone II A sodium sulfonate inhibits the reaction [Cisplatin results in increased activity of CASP3 protein] (PMID 37987512)
- tanshinone II A sodium sulfonate promotes the reaction [Cisplatin results in increased activity of CASP3 protein] (PMID 37987512)
- EEF2K protein inhibits the reaction [tanshinone II A sodium sulfonate results in decreased phosphorylation of MAPK1 protein] (PMID 35844142)
- EEF2K protein inhibits the reaction [TGM2 protein inhibits the reaction [tanshinone II A sodium sulfonate results in decreased phosphorylation of MAPK1 protein]] (PMID 35844142)
- EEF2K protein inhibits the reaction [TGM2 protein inhibits the reaction [tanshinone II A sodium sulfonate results in decreased phosphorylation of MAPK3 protein]] (PMID 35844142)
- tanshinone II A sodium sulfonate inhibits the reaction [Oxygen deficiency results in increased expression of and results in increased secretion of HMGB1 protein] (PMID 28294475)
- tanshinone II A sodium sulfonate inhibits the reaction [Oxygen deficiency results in increased expression of HMGB1 mRNA] (PMID 28294475)
- tanshinone II A sodium sulfonate inhibits the reaction [[Oxygen deficiency results in increased secretion of HMGB1 protein] which results in increased expression of ICAM1 protein] (PMID 28294475)
- tanshinone II A sodium sulfonate inhibits the reaction [[Oxygen deficiency results in increased secretion of HMGB1 protein] which results in increased expression of VCAM1 protein] (PMID 28294475)
- TGM2 protein inhibits the reaction [tanshinone II A sodium sulfonate results in decreased phosphorylation of MAPK1 protein] (PMID 35844142)
- TGM2 protein inhibits the reaction [tanshinone II A sodium sulfonate results in decreased phosphorylation of MAPK3 protein] (PMID 35844142)
- tanshinone II A sodium sulfonate inhibits the reaction [[PIAS4 protein results in increased sumoylation of SLC7A11 protein] which results in decreased susceptibility to Cisplatin] (PMID 37987512)
- tanshinone II A sodium sulfonate inhibits the reaction [SLC7A11 protein results in decreased susceptibility to Cisplatin] (PMID 37987512)

Effects on cell and tissue processes:
- EEF2K protein inhibits the reaction [tanshinone II A sodium sulfonate results in decreased cell migration], in A549 Cells (PMID 35844142)
- EEF2K protein promotes the reaction [TGM2 protein inhibits the reaction [tanshinone II A sodium sulfonate results in decreased cell migration]], in A549 Cells (PMID 35844142)
- tanshinone II A sodium sulfonate results in decreased cell migration, in A549 Cells (PMID 35844142)
- TGM2 protein inhibits the reaction [tanshinone II A sodium sulfonate results in decreased cell migration], in A549 Cells (PMID 35844142)
- EEF2K protein inhibits the reaction [tanshinone II A sodium sulfonate results in decreased cell population proliferation], in A549 Cells (PMID 35844142)
- EEF2K protein promotes the reaction [TGM2 protein inhibits the reaction [tanshinone II A sodium sulfonate results in decreased cell population proliferation]], in A549 Cells (PMID 35844142)
- tanshinone II A sodium sulfonate results in decreased cell population proliferation, in A549 Cells (PMID 35844142)
- TGM2 protein inhibits the reaction [tanshinone II A sodium sulfonate results in decreased cell population proliferation], in A549 Cells (PMID 35844142)
- EEF2K protein inhibits the reaction [tanshinone II A sodium sulfonate results in increased negative regulation of wound healing], in A549 Cells (PMID 35844142)
- tanshinone II A sodium sulfonate results in increased negative regulation of wound healing, in A549 Cells (PMID 35844142)
- tanshinone II A sodium sulfonate inhibits the reaction [[Oxygen deficiency results in increased secretion of HMGB1 protein] which results in increased positive regulation of cell death], in Human Umbilical Vein Endothelial Cells (PMID 28294475)
- MIR375 inhibits the reaction [tanshinone II A sodium sulfonate inhibits the reaction [Cisplatin results in increased positive regulation of cellular response to oxidative stress]], in Kidney Tubules, Proximal, Cell Line (PMID 37987512)
- tanshinone II A sodium sulfonate inhibits the reaction [Cisplatin results in increased positive regulation of cellular response to oxidative stress], in Kidney Tubules, Proximal, Cell Line (PMID 37987512)
- tanshinone II A sodium sulfonate promotes the reaction [Cisplatin results in increased positive regulation of cellular response to oxidative stress], in Stomach, Cell Line, Tumor (PMID 37987512)
- tanshinone II A sodium sulfonate inhibits the reaction [[Oxygen deficiency results in increased secretion of HMGB1 protein] which results in increased positive regulation of leukocyte adhesion to vascular endothelial cell], in Human Umbilical Vein Endothelial Cells (PMID 28294475)
- MIR375 inhibits the reaction [tanshinone II A sodium sulfonate inhibits the reaction [Cisplatin results in increased positive regulation of reactive oxygen species biosynthetic process]], in Kidney Tubules, Proximal, Cell Line (PMID 37987512)
- tanshinone II A sodium sulfonate inhibits the reaction [Cisplatin results in increased positive regulation of reactive oxygen species biosynthetic process], in Kidney Tubules, Proximal, Cell Line (PMID 37987512)
- tanshinone II A sodium sulfonate promotes the reaction [Cisplatin results in increased positive regulation of reactive oxygen species biosynthetic process], in Stomach, Cell Line, Tumor (PMID 37987512)
